6-methoxypodophyllotoxin (cpd25514) in ModelSEED biochemistry

formula C23H24O9, charge 0, mass 444.0; SMILES COc1cc([C@@H]2c3cc4c(c(OC)c3[C@H](O)[C@H]3COC(=O)[C@H]23)OCO4)cc(OC)c1OC; InChIKey PDQAOYGENRRPQO-UXDKQJBESA-N

MetaCyc CPD-8962

Formed in:
- O2 + 2 H+ + beta-Peltatin A methyl ether => H2O + 6-methoxypodophyllotoxin (rxn25116, EC 1.-.-.-)
- O2 + beta-Peltatin A methyl ether + Donor-H2 <=> H2O + Acceptor + 6-methoxypodophyllotoxin (rxn41836)
- H2O + 6-methoxypodophyllotoxin 7-glucoside => D-Glucose + 6-methoxypodophyllotoxin (rxn41990)
Consumed in:
- UDP-glucose + 6-methoxypodophyllotoxin <=> UDP + H+ + 6-methoxypodophyllotoxin 7-glucoside (rxn47285)